ModelSEED biochemistry: EC 1.17.4

51 reactions.

RIBONUCLEOSIDE-DIP-REDUCTII-RXN.c (rxn20782): H2O + dCDP + Reduced-NrdH-Proteins <=> 4 H+ + CDP + Oxidized-NrdH-Proteins. EC 1.17.4.-; MetaCyc RIBONUCLEOSIDE-DIP-REDUCTII-RXN; not balanced as written (CI:4)
CDP reductase (rxn21940): CDP + Donor-H2 <=> H2O + dCDP + Acceptor. EC 1.17.4.-; MetaCyc RXN-11556; not balanced as written (CPDFORMERROR)
RXN0-1.c (rxn25974): H2O + Acceptor + Deoxy-Ribonucleoside-Diphosphates <=> Donor-H2 + Ribonucleoside-Diphosphates. EC 1.17.4.-; MetaCyc RXN0-1; not balanced as written (CPDFORMERROR)
RXN0-722.c (rxn26470): UDP + Reduced-NrdH-Proteins <=> H2O + dUDP + Oxidized-NrdH-Proteins. EC 1.17.4.-; MetaCyc RXN0-722
RXN0-747.c (rxn26475): ADP + Reduced-NrdH-Proteins <=> H2O + dADP + Oxidized-NrdH-Proteins. EC 1.17.4.-, 1.17.4.1; MetaCyc RXN0-747
RXN0-748.c (rxn26476): GDP + Reduced-NrdH-Proteins <=> H2O + dGDP + Oxidized-NrdH-Proteins. EC 1.17.4.-; MetaCyc RXN0-748
RXN0-1.d (rxn28542): H2O + Acceptor + Deoxy-Ribonucleoside-Diphosphates <=> Donor-H2 + Ribonucleoside-Diphosphates. EC 1.17.4.-; MetaCyc RXN0-1; not balanced as written (CPDFORMERROR); obsolete duplicate of rxn25974
RXN0-747 (rxn33081): ADP + Reduced-NrdH-Proteins <=> H2O + dADP + Oxidized-NrdH-Proteins. EC 1.17.4.-, 1.17.4.1; MetaCyc RXN0-747; obsolete duplicate of rxn26475, rxn33084, rxn33088
RXN0-747 (rxn33084): ADP + Reduced-NrdH-Proteins <=> H2O + dADP + Oxidized-NrdH-Proteins. EC 1.17.4.-, 1.17.4.1; MetaCyc RXN0-747; obsolete duplicate of rxn26475, rxn33081, rxn33088
RXN0-747 (rxn33088): ADP + Reduced-NrdH-Proteins <=> H2O + dADP + Oxidized-NrdH-Proteins. EC 1.17.4.-, 1.17.4.1; MetaCyc RXN0-747; obsolete duplicate of rxn26475, rxn33081, rxn33084
RXN0-748 (rxn33334): GDP + Reduced-NrdH-Proteins <=> H2O + dGDP + Oxidized-NrdH-Proteins. EC 1.17.4.-; MetaCyc RXN0-748; obsolete duplicate of rxn26476
RXN0-722 (rxn33406): UDP + Reduced-NrdH-Proteins <=> H2O + dUDP + Oxidized-NrdH-Proteins. EC 1.17.4.-; MetaCyc RXN0-722; obsolete duplicate of rxn26470, rxn33414, rxn33416
RXN0-722 (rxn33414): UDP + Reduced-NrdH-Proteins <=> H2O + dUDP + Oxidized-NrdH-Proteins. EC 1.17.4.-; MetaCyc RXN0-722; obsolete duplicate of rxn26470, rxn33406, rxn33416
RXN0-722 (rxn33416): UDP + Reduced-NrdH-Proteins <=> H2O + dUDP + Oxidized-NrdH-Proteins. EC 1.17.4.-; MetaCyc RXN0-722; obsolete duplicate of rxn26470, rxn33406, rxn33414
RIBONUCLEOSIDE-DIP-REDUCTII-RXN (rxn33603): 4 H+ + CDP + Oxidized-NrdH-Proteins <=> H2O + dCDP + Reduced-NrdH-Proteins. EC 1.17.4.-; MetaCyc RIBONUCLEOSIDE-DIP-REDUCTII-RXN; not balanced as written (CI:-4); obsolete duplicate of rxn20782, rxn33605, rxn33667
RIBONUCLEOSIDE-DIP-REDUCTII-RXN (rxn33605): 4 H+ + CDP + Oxidized-NrdH-Proteins <=> H2O + dCDP + Reduced-NrdH-Proteins. EC 1.17.4.-; MetaCyc RIBONUCLEOSIDE-DIP-REDUCTII-RXN; not balanced as written (CI:-4); obsolete duplicate of rxn20782, rxn33603, rxn33667
RIBONUCLEOSIDE-DIP-REDUCTII-RXN (rxn33667): 4 H+ + CDP + Oxidized-NrdH-Proteins <=> H2O + dCDP + Reduced-NrdH-Proteins. EC 1.17.4.-; MetaCyc RIBONUCLEOSIDE-DIP-REDUCTII-RXN; not balanced as written (CI:-4); obsolete duplicate of rxn20782, rxn33603, rxn33605
2'-Deoxyadenosine 5'-diphosphate:oxidized-thioredoxin 2'-oxidoreductase (rxn05231): ADP + trdrd <=> H2O + dADP + trdox. EC 1.17.4.1; KEGG R02017; BiGG RIBRB12, RNDR1, RNDR1n; also called 2'-Deoxyadenosine 5'-diphosphate:oxidized-thioredoxin; 2'-oxidoreductase; Ribonucleotide reductase: ADP; adp reductase
2'-Deoxyguanosine 5'-diphosphate:oxidized-thioredoxin 2'-oxidoreductase (rxn05233): GDP + trdrd <=> H2O + dGDP + trdox. EC 1.17.4.1; KEGG R02019; BiGG RNDR2, RNDR2n; also called 2'-Deoxyguanosine 5'-diphosphate:oxidized-thioredoxin; 2'-oxidoreductase; Ribonucleotide reductase: GDP; gdp reductase
2'-Deoxyuridine 5'-diphosphate:oxidized-thioredoxin 2'-oxidoreductase (rxn06075): H2O + dUDP + trdox <=> UDP + trdrd. EC 1.17.4.1; KEGG R02018; BiGG RNDR4, RNDR4n, RNDR5B12; also called 2'-Deoxyuridine 5'-diphosphate:oxidized-thioredoxin; 2'-oxidoreductase; ribonucleoside-diphosphate reductase (UDP); ribonucleoside-diphosphate reductase alpha chain
2'-Deoxycytidine diphosphate:oxidized-thioredoxin 2'-oxidoreductase (rxn06076): H2O + dCDP + trdox <=> CDP + trdrd. EC 1.17.4.1; KEGG R02024; BiGG RNDR3, RNDR3n; also called cdp reductase; ribonucleoside-diphosphate reductase (CDP); ribonucleoside-diphosphate reductase alpha chain; ribonucleoside-diphosphate reductase beta chain
2'-Deoxyribonucleoside diphosphate:oxidized-thioredoxin 2'-oxidoreductase (rxn06641): H2O + 2'-Deoxyribonucleoside diphosphate + trdox <=> trdrd + Ribonucleoside diphosphate. EC 1.17.4.1; KEGG R04294; also called 2'-Deoxyribonucleoside diphosphate:oxidized-thioredoxin; 2'-oxidoreductase
2'-deoxyribonucleoside-diphosphate:tryparedoxin-disulfide 2'-oxidoreductase (rxn12053): H2O + 2'-Deoxyribonucleoside diphosphate + Tryparedoxin disulfide <=> 2 H+ + Ribonucleoside diphosphate + Tryparedoxin. EC 1.17.4.1; KEGG R08363; also called 2'-deoxyribonucleoside-diphosphate:tryparedoxin-disulfide; 2'-oxidoreductase; not balanced as written (CI:2)
2'-deoxyribonucleoside-diphosphate:trypanothione-disulfide 2'-oxidoreductase (rxn12054): H2O + TSST + 2'-Deoxyribonucleoside diphosphate <=> TSH + Ribonucleoside diphosphate. EC 1.17.4.1; KEGG R08364; also called 2'-deoxyribonucleoside-diphosphate:trypanothione-disulfide; 2'-oxidoreductase
ADPREDUCT-RXN.c (rxn19077): H2O + dADP + Ox-Thioredoxin <=> ADP + Red-Thioredoxin. EC 1.17.4.1; MetaCyc ADPREDUCT-RXN, RIBONUCLEOSIDE-DIP-REDUCTI-RXN
CDPREDUCT-RXN.c (rxn19277): H2O + dCDP + Ox-Thioredoxin <=> CDP + Red-Thioredoxin. EC 1.17.4.1; MetaCyc CDPREDUCT-RXN, RIBONUCLEOSIDE-DIP-REDUCTI-RXN
GDPREDUCT-RXN.c (rxn19771): H2O + dGDP + Ox-Thioredoxin <=> GDP + Red-Thioredoxin. EC 1.17.4.1; MetaCyc GDPREDUCT-RXN, RIBONUCLEOSIDE-DIP-REDUCTI-RXN
ribonucleoside-diphosphate reductase (rxn20781): H2O + Deoxy-Ribonucleoside-Diphosphates + Ox-Thioredoxin <=> Red-Thioredoxin + Ribonucleoside-Diphosphates. EC 1.17.4.1; MetaCyc RIBONUCLEOSIDE-DIP-REDUCTI-RXN; also called 2'-deoxyribonucleoside-diphosphate:oxidized-thioredoxin 2'-oxidoreductase; 2'-deoxyribonucleoside-diphosphate:thioredoxin-disulfide 2'-oxidoreductase; ADP reductase; CDP reductase
UDPREDUCT-RXN.c (rxn27415): H2O + dUDP + Ox-Thioredoxin <=> UDP + Red-Thioredoxin. EC 1.17.4.1; MetaCyc RIBONUCLEOSIDE-DIP-REDUCTI-RXN, UDPREDUCT-RXN
ADPREDUCT-RXN.d (rxn27689): H2O + dADP + Ox-Thioredoxin <=> ADP + Red-Thioredoxin. EC 1.17.4.1; MetaCyc ADPREDUCT-RXN, RIBONUCLEOSIDE-DIP-REDUCTI-RXN; obsolete duplicate of rxn19077
CDPREDUCT-RXN.d (rxn27749): H2O + dCDP + Ox-Thioredoxin <=> CDP + Red-Thioredoxin. EC 1.17.4.1; MetaCyc CDPREDUCT-RXN, RIBONUCLEOSIDE-DIP-REDUCTI-RXN; obsolete duplicate of rxn19277
GDPREDUCT-RXN.d (rxn27875): H2O + dGDP + Ox-Thioredoxin <=> GDP + Red-Thioredoxin. EC 1.17.4.1; MetaCyc GDPREDUCT-RXN, RIBONUCLEOSIDE-DIP-REDUCTI-RXN; obsolete duplicate of rxn19771
Ribonucleotide reductase (rxn28144): H2O + Deoxy-Ribonucleoside-Diphosphates + Ox-Thioredoxin <=> Red-Thioredoxin + Ribonucleoside-Diphosphates. EC 1.17.4.1; MetaCyc RIBONUCLEOSIDE-DIP-REDUCTI-RXN; also called 2'-deoxyribonucleoside-diphosphate:oxidized-thioredoxin 2'-oxidoreductase; 2'-deoxyribonucleoside-diphosphate:thioredoxin-disulfide 2'-oxidoreductase; ADP reductase; CDP reductase; obsolete duplicate of rxn20781
ribonucleoside-diphosphate reductase, nuclear (rxn30428): ADP + trdrd <=> H2O + dADP + trdox. EC 1.17.4.1; KEGG R02017; BiGG RIBRB12, RNDR1, RNDR1n; also called 2'-Deoxyadenosine 5'-diphosphate:oxidized-thioredoxin; 2'-Deoxyadenosine 5'-diphosphate:oxidized-thioredoxin 2'-oxidoreductase; 2'-oxidoreductase; Ribonucleotide reductase: ADP; obsolete duplicate of rxn05231
ribonucleoside-diphosphate reductase (GDP), nuclear (rxn30429): GDP + trdrd <=> H2O + dGDP + trdox. EC 1.17.4.1; KEGG R02019; BiGG RNDR2, RNDR2n; also called 2'-Deoxyguanosine 5'-diphosphate:oxidized-thioredoxin; 2'-Deoxyguanosine 5'-diphosphate:oxidized-thioredoxin 2'-oxidoreductase; 2'-oxidoreductase; Ribonucleotide reductase: GDP; obsolete duplicate of rxn05233
ribonucleoside-diphosphate reductase (CDP), nuclear (rxn30430): CDP + trdrd <=> H2O + dCDP + trdox. EC 1.17.4.1; KEGG R02024; BiGG RNDR3, RNDR3n; also called 2'-Deoxycytidine diphosphate:oxidized-thioredoxin 2'-oxidoreductase; cdp reductase; ribonucleoside-diphosphate reductase (CDP); ribonucleoside-diphosphate reductase alpha chain; obsolete duplicate of rxn06076
ribonucleoside-diphosphate reductase (UDP), nuclear (rxn30431): UDP + trdrd <=> H2O + dUDP + trdox. EC 1.17.4.1; KEGG R02018; BiGG RNDR4, RNDR4n, RNDR5B12; also called 2'-Deoxyuridine 5'-diphosphate:oxidized-thioredoxin; 2'-Deoxyuridine 5'-diphosphate:oxidized-thioredoxin 2'-oxidoreductase; 2'-oxidoreductase; ribonucleoside-diphosphate reductase (UDP); obsolete duplicate of rxn06075
Ribonucleoside-Diphosphate Reductase (rxn34037): CDP + ReThio <=> H2O + Deoxy-CDP + ThioS. EC 1.17.4.1; not balanced as written (CPDFORMERROR)
Ribonucleoside-Diphosphate Reductase (rxn34047): Uracil Diphosphate + ReThio <=> H2O + Deoxy-UDP + ThioS. EC 1.17.4.1; not balanced as written (CPDFORMERROR)
Ribonucleoside-diphosphate Reductase (rxn34060): ADP + ReThio <=> H2O + Deoxy-ADP + ThioS. EC 1.17.4.1; not balanced as written (CPDFORMERROR)
Ribonucleoside-diphosphate Reductase (rxn34065): GDP + ReThio <=> H2O + Deoxy-GDP + ThioS. EC 1.17.4.1; not balanced as written (CPDFORMERROR)
2'-Deoxyadenosine 5'-triphosphate:oxydized-thioredoxin 2'-oxidoreductase (rxn05232): ATP + trdrd <=> H2O + dATP + trdox. EC 1.17.4.2; KEGG R02014; BiGG RNTR1; also called 2'-Deoxyadenosine 5'-triphosphate:oxydized-thioredoxin; 2'-oxidoreductase; Ribonucleotide reductase: ATP; anaerobic ribonucleoside-triphosphate reductase
2'-Deoxyguanosine 5'-triphosphate:oxydized-thioredoxin 2'-oxidoreductase (rxn05234): GTP + trdrd <=> H2O + dGTP + trdox. EC 1.17.4.2; KEGG R02020; BiGG RNTR2; also called 2'-Deoxyguanosine 5'-triphosphate:oxydized-thioredoxin; 2'-oxidoreductase; Ribonucleotide reductase: GTP; anaerobic ribonucleoside-triphosphate reductase
2'-Deoxyuridine 5'-triphosphate:oxydized-thioredoxin 2'-oxidoreductase (rxn05235): CTP + trdrd <=> H2O + dCTP + trdox. EC 1.17.4.2; KEGG R02022; BiGG RNTR3; also called 2'-Deoxyuridine 5'-triphosphate:oxydized-thioredoxin; 2'-oxidoreductase; Ribonucleotide reductase: CTP; anaerobic ribonucleoside-triphosphate reductase
2'-Deoxyuridine 5'-triphosphate:oxydized-thioredoxin 2'-oxidoreductase (rxn05236): UTP + trdrd <=> H2O + dUTP + trdox. EC 1.17.4.2; KEGG R02023; BiGG RNTR4, RNTR4b; also called 2'-Deoxyuridine 5'-triphosphate:oxydized-thioredoxin; 2'-oxidoreductase; Ribonucleotide reductase: UTP; anaerobic ribonucleoside-triphosphate reductase
2'-Deoxyribonucleoside triphosphate:oxydized-thioredoxin 2'-oxidoreductase (rxn06648): H2O + 2'-Deoxyribonucleoside triphosphate + trdox <=> Ribonucleoside triphosphate + trdrd. EC 1.17.4.2; KEGG R04315; also called 2'-Deoxyribonucleoside triphosphate:oxydized-thioredoxin; 2'-oxidoreductase
ribonucleotide reductase (rxn17147): H2O + Deoxy-Ribonucleoside-Triphosphates + Ox-Thioredoxin <=> Red-Thioredoxin + Ribonucleoside-Triphosphates. EC 1.17.4.2; MetaCyc 1.17.4.2-RXN; also called 2'-deoxyribonucleoside-triphosphate:oxidized-thioredoxin 2'-oxidoreductase; 2'-deoxyribonucleoside-triphosphate:thioredoxin-disulfide 2'-oxidoreductase; ribonucleoside-triphosphate reductase
GcpE protein; nuclear gene for chloroplast product (rxn06991): 2-C-methyl-D-erythritol2-4-cyclodiphosphate + Protein dithiol <=> H2O + H+ + 1-Hydroxy-2-methyl-2-butenyl 4-diphosphate + Protein disulfide. EC 1.17.4.3; also called (E)-4-hydroxy-3-methylbut-2-en-1-yl-diphosphate:protein-disulfide; 4-hydroxy-3-methylbut-2-en-1-yl diphosphate synthase; GcpE protein; gene for chloroplast product
1-Hydroxy-2-methyl-2-(E)-butenyl 4-diphosphate Synthase (rxn34021): 2 H+ + 2-C-methyl-D-erythritol2-4-cyclodiphosphate + ProThio <=> H2O + 1-Hydroxy-2-methyl-2-butenyl 4-diphosphate + ProDS. EC 1.17.4.3; not balanced as written (CPDFORMERROR)
4-hydroxy-3-methylbut-2-en-1-yl diphosphate synthase (rxn34602): 2-C-methyl-D-erythritol2-4-cyclodiphosphate + Protein dithiol <=> H2O + H+ + 1-Hydroxy-2-methyl-2-butenyl 4-diphosphate + Protein disulfide. EC 1.17.4.3; also called (E)-4-hydroxy-3-methylbut-2-en-1-yl-diphosphate:protein-disulfide; GcpE protein; gene for chloroplast product; oxidoreductase (hydrating); obsolete duplicate of rxn06991
unnamed reaction (rxn47631): H2O + Vitamin K1 + Ox-Thioredoxin <=> Vitamin K1 oxide + Red-Thioredoxin. EC 1.17.4.4; MetaCyc 1.1.4.1-RXN